Variant: FLT3 kinase domain mutation
KEGG variant 2322v1, Homo sapiens
Type: Gain of function
Gene: FLT3  receptor-type tyrosine-protein kinase FLT3 precursor

[Variations]
- mutation D835Y; ClinVar: 16276; dbSNP: rs121913488; COSM: 783
- mutation D835H; ClinVar: 16273; dbSNP: rs121913488; COSM: 785
- mutation D835V; ClinVar: 16272; dbSNP: rs121909646; COSM: 784
- mutation D835E; ClinVar: 375971 375972; dbSNP: rs121913487; COSM: 788 787
- mutation D835N; ClinVar: 16274; dbSNP: rs121913488; COSM: 789

[Networks]
- ERK signaling (cancer) (nt06210)
- PI3K signaling (cancer) (nt06214)
- JAK-STAT signaling (cancer) (nt06219)
- Acute myeloid leukemia (nt06275)
- MAPK signaling (nt06526)
- PI3K signaling (nt06530)

[Diseases]
- Acute myeloid leukemia (H00003)

[Drugs that target it]
- Gilteritinib (DG01948): D10800<JP/US>
- Midostaurin: D05029<US>

[References]
- Steffen B et al. The molecular pathogenesis of acute myeloid leukemia. Crit Rev Oncol Hematol 56:195-221 (2005) doi:10.1016/j.critrevonc.2004.10.012
- Kelly LM and Gilliland DG. Genetics of myeloid leukemias. Annu Rev Genomics Hum Genet 3:179-98 (2002) doi:10.1146/annurev.genom.3.032802.115046
- Kiyoi H and Naoe T. Biology, clinical relevance, and molecularly targeted therapy in acute leukemia with FLT3 mutation. Int J Hematol 83:301-8 (2006) doi:10.1532/IJH97.06071
